prochloraz
Pimephales promelas, Comparative Toxicogenomics Database, MeSH C045362

Prochloraz results in increased expression of mRNA:
- ACSBG2, ACSS3, ADA2A, ADCY2A, ADCYAP1B, AGBL4, AGBL5, ANKS4B, ANO10B, ANTXR2A, ANXA1A, ASPHD2, ASTN1, ATP1A2A, ATP2B1A, ATP5IF1B, BDNF, BMP1A, BRD2A, CACNA1C, CD164, CDK2AP2, CDT1, COCH, COLGALT1, CPSF2, CRYBB2, CSNK1E, CSTF1, CYP11A1, CYP17, CYP51, DAND5, DGCR8, DYNC1I1, EIF3G, ELOVL1B, ENOX1, ENPP4, ERICH3, ETS2, FARS2, FASN, FDPS, GALNT14, GDAP1L1, GFM2, GNMT, GPM6BB, GPSM2L, GRIA3B, HMCES, IFT122, IFT88, IGFBP5B, ING1, IRF2, ITPRIP, JAK1, KLF8, KLHL5, LAMB1, LENG9, LIMCH1B, LSS, LUM, MAP3K10, MAPK1, MDH1AA, MEIS2A, MGST3, MPRIP, MRPL21, MYO6A, N6AMT1, NCS1A, NEDD1, NME3, NMT2, NOP10, NRG1, NRSN2, OPN4B, OTOGL, PAK4, PARVB, PCYT2, PGAM5, PHKB, PHPT1, PIGU, PIM3, PNOCA, POFUT3, POLI, PPARGC1A, PPEF1, PPIG, PPIL2, PPP1R2, RAB7, RET, RGMA, RMND1, RNASEL2, RPE65A, RPS29, SEPTIN8A, SERPINC1, SHC2, SKAP2, SLC12A2, SLC1A5, SLC25A47B, SLC26A2, SLC66A3, SLC6A11, SLC7A9, SMAD7, SMPD5, SPAW, SRPX, SRSF3A, STMN2A, SUDS3, TAF11, TAF3, TBP, TBX18, TCHP, TCIRG1, TGM1L1, TLX3, TMEM121, TMEM150B, TMEM160, TMEM214, TNPO2, TNRC18, TRAF4B, TRIM8B, TRMT2A, TTLL6, UBE2I, UBE2S, UBXN6, UCKL1B, USP12A, VPS4A, WDSUB1 (PMID 21470553)
- WSB1, XCR1A.1, XYLT1, ZAR1, ZDHHC7, ZFAND5A, ZFP422, ZNF865 (PMID 21470553)
- CYP11A, CYP17A1, CYP19A1A (PMID 19767443)

Prochloraz results in decreased expression of mRNA:
- AK1, ANXA4, ARRDC2, BMP4, CCR9A, FGF8, FOXO3B, FSHR, GSX1, KLHL3, MAN2B1, MMUT, OVOL1, PHB2, SH3BP5A, ZAP70, ZFHX4 (PMID 21470553)

Prochloraz affects the expression of mRNA:
- CYP11A, CYP17, CYP19A1A (PMID 25564424)

Prochloraz binds to protein:
- AR (PMID 15901916)

Prochloraz results in decreased activity of protein:
- CYP19A1A (PMID 15901916)
